Curated chemical-gene interactions, Comparative Toxicogenomics Database
Organism: Danio rerio

The compound results in decreased expression of mRNA:
- akt2, b3gat2, btbd2a, dedd2, gas5, gnai1, kat2b, mir9-5, per3, sec61a1a, slc29a1a, spcs2, tmem176l.1, ublcp1, znf1156 (PMID 40323311)

The compound affects the expression of mRNA:
- axin1, ganabb, gpx3, insig1, mtbl, tbc1d10aa (PMID 40323311)

The compound results in increased expression of mRNA:
- nfil3-5, nus1, slc24a2b, stmn4l, top2b, trip12 (PMID 40323311)

Effects on cell and tissue processes:
- the compound affects behavior (PMID 40323311)

Compound: 1,4-dioxane (MeSH C025223)
